Organism: Haemophilus somnus 2336
Source: RegPrecise 3
Regulator type: RNA regulatory element
Size: 1 genes in 1 operons
Method: comparative genomics reconstruction; positions are relative to the first gene's start codon

Regulated operons:
Operon rpsO
  Element: CTGTCATCGCTGAGT... at -66 (score 85.2)
  rpsO (HSM_0776): SSU ribosomal protein S15p (S13e)

Regulon: S15 regulon
Biological process: Ribosome biogenesis
Regulator family: RF00114
Regulog: S15 - Pasteurellales
